5-methyl-UMP (cpd38303) in ModelSEED biochemistry

formula C10H13N2O9P, charge -2; SMILES Cc1cn([C@@H]2O[C@H](COP(=O)([O-])[O-])[C@@H](O)[C@H]2O)c(=O)[nH]c1=O; InChIKey IGWHDMPTQKSDTL-JXOAFFINSA-L

Synonyms: 5-methyl-5'-O-phosphonatouridine; m(5)UMP

ChEBI 142797

Formed in:
- H2O + TTP => PPi + H+ + 5-methyl-UMP (rxn54539)
- NADPH + H+ + UMP + 5-10-Methylenetetrahydrofolate => NADP + Tetrahydrofolate + 5-methyl-UMP (rxn55756)